Organism: Wigglesworthia glossinidia brevipalpis

Sub-pathway: 5-amino-1-(5-phospho-D-ribosyl)imidazole-4-carboxamide from 5-amino-1-(5-phospho-D-ribosyl)imidazole-4-carboxylate
Step 1 of 2: Phosphoribosylaminoimidazole-succinocarboxamide synthase, gene purC (WIGBR3300), UniProt Q8D2M4, EC 6.3.2.6
  5-amino-1-(5-phospho-D-ribosyl)imidazole-4-carboxylate + L-aspartate + ATP = (2S)-2-[5-amino-1-(5-phospho-beta-D-ribosyl)imidazole-4-carboxamido]succinate + ADP + phosphate + 2 H(+) [RHEA:22628]
  Evidence for the pathway: by sequence model

Sub-pathway: 5-formamido-1-(5-phospho-D-ribosyl)imidazole-4-carboxamide from 5-amino-1-(5-phospho-D-ribosyl)imidazole-4-carboxamide (10-formyl THF route)
Step 1 of 1: Bifunctional purine biosynthesis protein PurH, gene purH (WIGBR5110), UniProt Q8D244, EC 2.1.2.3, 3.5.4.10
  (6R)-10-formyltetrahydrofolate + 5-amino-1-(5-phospho-beta-D-ribosyl)imidazole-4-carboxamide = 5-formamido-1-(5-phospho-D-ribosyl)imidazole-4-carboxamide + (6S)-5,6,7,8-tetrahydrofolate [RHEA:22192]
  IMP + H2O = 5-formamido-1-(5-phospho-D-ribosyl)imidazole-4-carboxamide [RHEA:18445]
  Evidence for the pathway: by sequence model

Sub-pathway: IMP from 5-formamido-1-(5-phospho-D-ribosyl)imidazole-4-carboxamide
Step 1 of 1: Bifunctional purine biosynthesis protein PurH, gene purH (WIGBR5110), UniProt Q8D244, EC 2.1.2.3, 3.5.4.10
  (6R)-10-formyltetrahydrofolate + 5-amino-1-(5-phospho-beta-D-ribosyl)imidazole-4-carboxamide = 5-formamido-1-(5-phospho-D-ribosyl)imidazole-4-carboxamide + (6S)-5,6,7,8-tetrahydrofolate [RHEA:22192]
  IMP + H2O = 5-formamido-1-(5-phospho-D-ribosyl)imidazole-4-carboxamide [RHEA:18445]
  Evidence for the pathway: by sequence model

Sub-pathway: N(1)-(5-phospho-D-ribosyl)glycinamide from 5-phospho-alpha-D-ribose 1-diphosphate
Step 2 of 2: Phosphoribosylamine--glycine ligase, gene purD (WIGBR5100), UniProt Q8D245, EC 6.3.4.13
  5-phospho-beta-D-ribosylamine + glycine + ATP = N(1)-(5-phospho-beta-D-ribosyl)glycinamide + ADP + phosphate + H(+) [RHEA:17453]
  Cofactors: Mg(2+), Mn(2+)
  Evidence for the pathway: by sequence model

Sub-pathway: N(2)-formyl-N(1)-(5-phospho-D-ribosyl)glycinamide from N(1)-(5-phospho-D-ribosyl)glycinamide (formate route)
Step 1 of 1: Formate-dependent phosphoribosylglycinamide formyltransferase, gene purT (WIGBR2910), UniProt Q8D2R3, EC 6.3.1.21
  N(1)-(5-phospho-beta-D-ribosyl)glycinamide + formate + ATP => N(2)-formyl-N(1)-(5-phospho-beta-D-ribosyl)glycinamide + ADP + phosphate + H(+) [RHEA:24829]
  Evidence for the pathway: by sequence model

Pathway: IMP biosynthesis via de novo pathway (purine metabolism) in Wigglesworthia glossinidia brevipalpis.
